Curated chemical-gene interactions, Comparative Toxicogenomics Database
Organism: Mus musculus

The compound results in increased expression of mRNA:
- Ahr, Cyp1a1, Lgr5 (PMID 19448134)
- Axin2 (PMID 19228266)

The compound results in decreased expression of protein modified form:
- Ctnnb1, Gys1 (PMID 19228266)

The compound results in decreased phosphorylation of protein:
- Ctnnb1, Gsk3b (PMID 19448134)

The compound results in increased expression of protein:
- Cyp1a1 (PMID 19448134)

The compound results in decreased activity of protein:
- Gsk3b (PMID 19159680)

Interactions in context:
- AHR protein promotes the reaction [the compound results in increased expression of CYP1A1 mRNA] (PMID 19448134)
- the compound binds to and results in increased activity of AHR protein (PMID 19448134)
- the compound inhibits the reaction [saikosaponin D results in increased expression of APC protein] (PMID 31175886)
- ARNT protein promotes the reaction [the compound results in increased expression of CYP1A1 mRNA] (PMID 19448134)
- the compound inhibits the reaction [saikosaponin D results in increased expression of AXIN2 protein] (PMID 31175886)
- the compound inhibits the reaction [Cisplatin results in increased expression of BBC3 protein] (PMID 24560772)
- the compound inhibits the reaction [Cisplatin results in increased expression of CDKN1A protein] (PMID 24560772)
- [4-aminoethylamino-emodin co-treated with the compound] results in decreased expression of CTNNB1 protein modified form (PMID 19228266)
- CTNNB1 mutant form inhibits the reaction [the compound inhibits the reaction [Cisplatin results in increased expression of IL6 mRNA]] (PMID 24560772)
- CTNNB1 mutant form inhibits the reaction [the compound inhibits the reaction [Cisplatin results in increased expression of TNF mRNA]] (PMID 24560772)
- the compound inhibits the reaction [Cisplatin results in increased phosphorylation of CTNNB1 protein] (PMID 24560772)
- the compound inhibits the reaction [saikosaponin D results in increased phosphorylation of and results in decreased expression of CTNNB1 protein] (PMID 31175886)
- [the compound results in decreased activity of GSK3B protein] which results in increased expression of CTNNB1 protein (PMID 19159680)
- the compound results in increased expression of and affects the localization of CTNNB1 protein (PMID 24560772)
- the compound inhibits the reaction [Tetrachlorodibenzodioxin results in increased expression of CYP1A1 mRNA] (PMID 19448134)
- the compound inhibits the reaction [saikosaponin D affects the phosphorylation of and results in increased activity of GSK3B protein] (PMID 31175886)
- [4-aminoethylamino-emodin co-treated with the compound] results in decreased expression of GYS1 protein modified form (PMID 19228266)
- the compound inhibits the reaction [1-Methyl-4-phenylpyridinium results in decreased expression of HMOX1 protein] (PMID 31187328)
- the compound inhibits the reaction [Cisplatin results in increased expression of IL6 mRNA] (PMID 24560772)
- the compound inhibits the reaction [saikosaponin D results in decreased expression of NES mRNA] (PMID 31175886)
- the compound inhibits the reaction [saikosaponin D results in decreased expression of NEUROD1 mRNA] (PMID 31175886)
- the compound inhibits the reaction [saikosaponin D results in decreased expression of NEUROG1 mRNA] (PMID 31175886)
- the compound inhibits the reaction [1-Methyl-4-phenylpyridinium results in decreased expression of NFE2L2 protein] (PMID 31187328)
- the compound inhibits the reaction [SGMS2 protein inhibits the reaction [Oxygen deficiency results in increased expression of and affects the localization of NFE2L2 protein]] (PMID 33111559)
- the compound promotes the reaction [Oxygen deficiency affects the localization of NFE2L2 protein] (PMID 33111559)
- the compound inhibits the reaction [Cisplatin results in increased cleavage of PARP1 protein] (PMID 24560772)
- the compound inhibits the reaction [1-Methyl-4-phenylpyridinium results in increased expression of SNCA protein] (PMID 31187328)
- the compound inhibits the reaction [saikosaponin D results in decreased expression of SOX2 mRNA] (PMID 31175886)
- the compound inhibits the reaction [saikosaponin D results in decreased expression of TCF7 protein] (PMID 31175886)
- the compound inhibits the reaction [1-Methyl-4-phenylpyridinium results in decreased expression of TH protein] (PMID 31187328)
- the compound inhibits the reaction [Cisplatin results in increased expression of TNF mRNA] (PMID 24560772)
- the compound inhibits the reaction [Cisplatin affects the localization of TRP53 protein] (PMID 24560772)
- the compound inhibits the reaction [Cisplatin results in increased phosphorylation of TRP53 protein] (PMID 24560772)

Effects on cell and tissue processes:
- the compound inhibits the reaction [Oxygen deficiency results in increased apoptotic process], in Myocytes, Cardiac, Cells, Cultured (PMID 33111559)
- the compound inhibits the reaction [SGMS2 protein promotes the reaction [Oxygen deficiency results in increased apoptotic process]], in Myocytes, Cardiac, Cells, Cultured (PMID 33111559)
- the compound promotes the reaction [Morphine results in increased apoptotic process], in Microglia, Cells, Cultured (PMID 20600172)
- CTNNB1 mutant form inhibits the reaction [the compound inhibits the reaction [Cisplatin results in decreased cell population proliferation]], in Organ of Corti, Cell Line (PMID 24560772)
- the compound inhibits the reaction [Cisplatin results in decreased cell population proliferation], in Organ of Corti, Cell Line (PMID 24560772)
- the compound inhibits the reaction [saikosaponin D results in decreased commitment of multipotent stem cells to neuronal lineage in forebrain], in Dentate Gyrus, Neural Stem Cells (PMID 31175886)
- the compound promotes the reaction [Morphine results in increased MAPK cascade], in Microglia, Cell Line (PMID 20600172)
- the compound inhibits the reaction [saikosaponin D results in increased negative regulation of cell population proliferation], in Neural Stem Cells, Cells, Cultured (PMID 31175886)
- the compound inhibits the reaction [saikosaponin D results in increased negative regulation of cell population proliferation], in Dentate Gyrus (PMID 31175886)
- the compound inhibits the reaction [saikosaponin D results in increased negative regulation of mitotic cell cycle], in Neural Stem Cells, Cells, Cultured (PMID 31175886)
- the compound inhibits the reaction [saikosaponin D results in increased negative regulation of neuron maturation], in Dentate Gyrus, Neurons (PMID 31175886)
- the compound inhibits the reaction [saikosaponin D results in decreased neuronal stem cell population maintenance], in Dentate Gyrus, Adult Stem Cells (PMID 31175886)
- the compound inhibits the reaction [Oxygen deficiency results in increased reactive oxygen species metabolic process], in Myocytes, Cardiac, Cells, Cultured (PMID 33111559)
- the compound inhibits the reaction [SGMS2 protein promotes the reaction [[Oxygen deficiency results in increased reactive oxygen species metabolic process] which results in increased abundance of Reactive Oxygen Species]], in Myocytes, Cardiac, Cells, Cultured (PMID 33111559)

Compound: SB 216763 (MeSH C417521)
